UDP-N-acetyl-alpha-D-glucosamine biosynthesis in Clostridium beijerinckii (strain ATCC 51743 / NCIMB 8052) (Clostridium acetobutylicum)

Class: Nucleotide-sugar biosynthesis

Sub-pathway: N-acetyl-alpha-D-glucosamine 1-phosphate from alpha-D-glucosamine 6-phosphate (route II)
Step 2 of 2: Bifunctional protein GlmU, gene glmU (Cbei_0081), UniProt A6LPJ1, EC 2.7.7.23, 2.3.1.157
  alpha-D-glucosamine 1-phosphate + acetyl-CoA = N-acetyl-alpha-D-glucosamine 1-phosphate + CoA + H(+) [RHEA:13725]
  N-acetyl-alpha-D-glucosamine 1-phosphate + UTP + H(+) = UDP-N-acetyl-alpha-D-glucosamine + diphosphate [RHEA:13509]
  Cofactors: Mg(2+)
  Location: Cytoplasm
  Function: Catalyzes the last two sequential reactions in the de novo biosynthetic pathway for UDP-N-acetylglucosamine (UDP-GlcNAc). The C-terminal domain catalyzes the transfer of acetyl group from acetyl coenzyme A to glucosamine-1-phosphate (GlcN-1-P) to produce N-acetylglucosamine-1-phosphate (GlcNAc-1-P), which is converted into UDP-GlcNAc by the transfer of uridine 5-monophosphate (from uridine 5-triphosphate), a reaction catalyzed by the N-terminal domain.
  Evidence for the pathway: by sequence model

Sub-pathway: UDP-N-acetyl-alpha-D-glucosamine from N-acetyl-alpha-D-glucosamine 1-phosphate
Step 1 of 1: Bifunctional protein GlmU, gene glmU (Cbei_0081), UniProt A6LPJ1, EC 2.7.7.23, 2.3.1.157
  alpha-D-glucosamine 1-phosphate + acetyl-CoA = N-acetyl-alpha-D-glucosamine 1-phosphate + CoA + H(+) [RHEA:13725]
  N-acetyl-alpha-D-glucosamine 1-phosphate + UTP + H(+) = UDP-N-acetyl-alpha-D-glucosamine + diphosphate [RHEA:13509]
  Cofactors: Mg(2+)
  Location: Cytoplasm
  Evidence for the pathway: by sequence model
